Curated chemical-gene interactions, Comparative Toxicogenomics Database
Organism: Rattus norvegicus

The compound results in decreased expression of mRNA:
- Ccn2 (PMID 17121042)

The compound results in decreased expression of protein:
- Pcna (PMID 17121042)

Compound: yishen huoxue decoction (MeSH C526709)
